IL5RA (interleukin 5 receptor, alpha)
Signalling relations curated in SPIKE. Organism: Homo sapiens.

Member of: Cytokine receptors (family)
Upstream: LYN activates (+) IL5RA by phosphorylation [Stafford 2002, PMID 11823534]
Downstream: IL5RA activates (+) JAK2 by physical interaction [Murray 2007, PMID 17312100]
Interacts with: JAK1 [PMID 9516124]; JAK2 [PMID 11823534]; DNM2 [PMID 16556602]; LYN [PMID 11823534]; UNC119 [PMID 12496276]; CSF2RB [PMID 9516124]; IL5 [PMID 1732409]; GRB2 [PMID 17474147]